Final network resulting from applications of our integration method to the 18 types of evidence for yeast galactose utilization and a set of network analysis tools
A data integration methodology for systems biology: Experimental verification. Daehee Hwang, et al. Proc Natl Acad Sci U S A. 2005 Nov 29;102(48):17302-17307. PMC1297683, F3

The final network resulting from applications of our integration method to the 18 types of evidence for yeast galactose utilization and a set of network analysis tools. This network model recapitulates many known features of galactose metabolism (e.g., GAL regulon induction; see text). Also, it provides a number of insights into regulatory interactions between different metabolic modules. For example, we note a possible mechanistic explanation of how fructose metabolism (BM12) is down-regulated in galactose: Gal4p contributes to a decrease in fructose uptake by repressing the fructose transporter Hxt7p via Mth1p (see text). The legends for nodes and edges in the network are as follows: (i) TFs in nucleus are represented by yellow diamonds; (ii) all other proteins (circles) are located according to their subcellular localizations (plasma membrane, cytosol, and nucleus); (iii) circle colors represent increase (green), decrease (red), and no significant change (yellow) in expression when the carbon source is changed from raffinose to galactose; (iv) the three numbered squares shown at the right represent complexes; and (v) blue edges represent PP interactions and multicolored edges in the nucleus represent PD interactions. Short colored arrows in the cytosol represent the increase (green) and decrease (red) in pathway fluxes. Biomodules are labeled with BM, and the short black arrows represent communication between the 9 modules selected for this subnetwork and the remaining 11 modules (Fig. 11).

Text mining of the figure suggests these Homo sapiens genes: GALT, LAP3, MALL, AN
